Data on one enzyme class from the literature (BRENDA)
Reaction: S-adenosyl-L-methionine + (-)-pluviatolide = S-adenosyl-L-homocysteine + (-)-bursehernin

Lau, W.; Sattely, E. Six enzymes from mayapple that complete the biosynthetic pathway to the etoposide aglycone (2015), Science, 349, 1224-1228.
Organisms: Sinopodophyllum hexandrum
Natural substrates and products: S-adenosyl-L-methionine + (-)-pluviatolide -> S-adenosyl-L-homocysteine + (-)-bursehernin
Substrates and products: the enzyme cannot turn over (+)-pinoresinol; S-adenosyl-L-methionine + (-)-arctigenin -> S-adenosyl-L-homocysteine + ? (low efficiency substrate); S-adenosyl-L-methionine + (-)-matairesinol -> S-adenosyl-L-homocysteine + ? (low efficiency substrate)
KM: 0.0014 mM for (-)-pluviatolide (pH and temperature not specified in the publication)
kcat: 0.72 s-1 for (-)-pluviatolide (pH and temperature not specified in the publication)
Expression: up-regulated (enzyme expression is strongly increased 9 h after leaf wounding)
Cloning: expressed in Nicotiana tabacum leaves and Escherichia coli

Enzyme: EC 2.1.1.323: (-)-pluviatolide 4-O-methyltransferase.
Class: Transferases > Transferring one-carbon groups > Methyltransferases
Synonyms: OMT3, pluviatolide 4-O-methyltransferase
MetaCyc pathways: yatein biosynthesis I
Lau 2015, Protein: OMT3 (A0A0N9HMN6) (mayapple)
Lau 2015, Names used: OMT3; pluviatolide 4-O-methyltransferase